Organism: Cutibacterium acnes (strain DSM 16379 / KPA171202) (Propionibacterium acnes)

Member: N-acetylmuramic acid 6-phosphate etherase, gene murQ (PPA1141), UniProt Q6A8M7, EC 4.2.1.126
  N-acetyl-D-muramate 6-phosphate + H2O = N-acetyl-D-glucosamine 6-phosphate + (R)-lactate [RHEA:26410]
  Function: Specifically catalyzes the cleavage of the D-lactyl ether substituent of MurNAc 6-phosphate, producing GlcNAc 6-phosphate and D-lactate.
  Evidence for the pathway: by sequence model

Pathway: N-acetylmuramate degradation (amino-sugar metabolism) in Cutibacterium acnes (strain DSM 16379 / KPA171202) (Propionibacterium acnes).
